PCDH1
Organism: Homo sapiens
Protein name: Protocadherin-1

Ligands in cell-cell communication lists:
1. APOA1 (Apolipoprotein A-I): listed by NicheNet v1; predicted
2. KLK3 (Prostate-specific antigen): listed by NicheNet v1; predicted